# yybP-ykoY regulon

Organism: Caulobacter segnis ATCC 21756
Source: RegPrecise 3
Regulator type: RNA regulatory element
Size: 1 genes in 1 operons
Method: comparative genomics reconstruction; positions are relative to the first gene's start codon

Regulated operons:
- COG2119. Element: GCGCCCCACCTTTGG... at -198 (score 50.7). Genes: COG2119 (Cseg_3164): Probable transmembrane protein.

Regulator family: RF00080
Regulog: yybP-ykoY - Caulobacterales
